Rab37 (MGI:MGI:1929945)
GO-CAM causal activity model. Organism: Mus musculus.

Annotated activities:
- Rab37 has GTPase activity [sequence similarity: PMID 10722846]
- Rab37 has protein binding; input Rims1 [physical interaction: PMID 12578829]
Other statements:
- Rab37 (located in secretory granule) [direct assay: PMID 10722846]